SynGO synapse annotation of Tacc3
Organism: Mus musculus
Type: Gene Ontology causal activity model
Rationale: Fig.1: "Immunolocalization of polyadenylation/translation factors in dendrites of cultured hippocampal neurons" - "Cultures of rat primary hippocampal neurons were probed with antibodies directed against PAP, the 100 kDa subunit of CPSF (CPSF100), Aurora, maskin and eIF4E (all of the antibodies have been used previously for immunolocalization; Hodgman et al., 2001), as well as those against synaptophysin and αCaMKII, which serve as synaptic markers. Figure 1A shows that immunoreactivity for all these polyadenylation/translation factors was evident in the cell body, and in some cases was distributed as puncta along the dendrites, which is similar to that observed for CPEB (Wu et al., 1998). " Fig.2: "Identification of polyadenylation/translation factors at the postsynaptic density (PSD)" - " All the other polyadenylation/translation factors were detected in the PSD, although only Aurora and maskin were enriched in that fraction (Figure 2A). Because PAP, CPSF100 and eIF4E are known to function in other regions of neurons, their lack of enrichment in the PSD was an expected result.". Experimental description: - "Cultures of rat hippocampal neurons were..." - "PSD fractions were prepared from 3-week-old mouse brain as ..." Note: Maskin is the name for the Xenopus Tacc3 ortologue.
Gene products: Tacc3

Annotated activities:
1. activity of Tacc3 [PMID 11980711]
   occurs in: postsynaptic density (part of glutamatergic synapse (part of hippocampal formation)) [PMID 11980711]